Androsterone
Rattus norvegicus, Comparative Toxicogenomics Database, MeSH D000738

Androsterone binds to protein:
- Ar (PMID 14565775)

Androsterone results in decreased activity of protein:
- G6pd (PMID 7752092)

Interactions in context:
- AKR1C14 protein results in increased reduction of Androsterone (PMID 1922097)
- UGT2B protein results in increased glucuronidation of Androsterone (PMID 2429951)

Effects on cell and tissue processes:
- [Soot affects regulation of metabolic process] which results in decreased abundance of Androsterone, in Serum (PMID 31437482)
- [ammonium 2,3,3,3-tetrafluoro-2-(heptafluoropropoxy)-propanoate affects steroid metabolic process] which results in decreased abundance of Androsterone, in Liver (PMID 38583503)
